Anxa4 (MGI:MGI:88030)
Organism: Mus musculus
Type: Gene Ontology causal activity model

Annotated activities:
- Anxa4 acts causally upstream of or within Notch signaling pathway [PMID 25446530]
- Anxa4 acts causally upstream of or within kidney development [PMID 11923205]
Other statements:
- Anxa4 (located in apical plasma membrane) [PMID 11923205]